OptFlux repository model iVS941: Valine, leucine and isoleucine biosynthesis
Organism: Methanosarcina acetivorans C2A
1 reaction and 1 gene.
The model file names no subsystems; reactions are grouped by the subsystem or pathway that their identifiers have in BiGG, VMH, KEGG or MetaCyc, so a group may be only a fragment of its pathway.

1. R 2 Methylmalate hydro lyase
   R 2 Methylmalate ⇌ 2 Methylmaleate + H2O  (cytosol)
   Genes: MA_RS03385 [MA0642]